Reaction: UDP-N-acetyl-alpha-D-galactosamine + Trihexosyl ceramide (homo sapiens) = UDP + Globoside (homo sapiens)
Not balanced or not checked.
Compounds:
- UDP-N-acetyl-alpha-D-galactosamine (MNXM1100890; chebi:67138), C17H25N3O17P2, charge -2, SMILES CC(=O)N[C@H]1[C@@H](OP(=O)([O-])OP(=O)([O-])OC[C@H]2O[C@@H](N3C=CC(=O)NC3=O)[C@H](O)[C@@H]2O)O[C@H](CO)[C@H](O)[C@@H]1O
- Trihexosyl ceramide (homo sapiens) (MNXM91318; biggM:thcrm_hs), C37H66NO18*, charge 0, SMILES [*]C(=O)N[C@@H](CO[C@@H]1O[C@H](CO)[C@@H](O[C@@H]2O[C@H](CO)[C@H](O[C@H]3O[C@H](CO)[C@H](O)[C@H](O)[C@H]3O)[C@H](O)[C@H]2O)[C@H](O)[C@H]1O)[C@H](O)C=CCCCCCCCCCCCCC
- UDP (MNXM1102128; chebi:58223), C9H11N2O12P2, charge -3, SMILES O=C1C=CN([C@@H]2O[C@H](COP(=O)([O-])OP(=O)([O-])[O-])[C@@H](O)[C@H]2O)C(=O)N1
- Globoside (homo sapiens) (MNXM1104520; biggM:gbside_hs), C45H79N2O23*, charge 0, SMILES [*]C(=O)N[C@@H](CO[C@@H]1O[C@H](CO)[C@@H](O[C@@H]2O[C@H](CO)[C@H](O[C@H]3O[C@H](CO)[C@H](O)[C@H](O[C@@H]4O[C@H](CO)[C@H](O)[C@H](O)[C@H]4NC(C)=O)[C@H]3O)[C@H](O)[C@H]2O)[C@H](O)[C@H]1O)[C@H](O)/C=C/CCCCCCCCCCCCC

The same reaction in each source database:
- BiGG: H+ + Globoside (homo sapiens) + UDP C9H11N2O12P2 = Trihexosyl ceramide (homo sapiens) + UDP-N-acetyl-D-galactosamine
- BiGG: H+ + UDP C9H11N2O12P2 + Globoside (homo sapiens) = UDP-N-acetyl-D-galactosamine + Trihexosyl ceramide (homo sapiens)
- BiGG: Globoside (homo sapiens) + H+ + UDP C9H11N2O12P2 = UDP-N-acetyl-D-galactosamine + Trihexosyl ceramide (homo sapiens)

Names: Beta-1,3-galactosyltransferase 3; Globotriaosylceramide 3-Beta-N-Acetylgalactosaminyltransferase

Source identifiers: BiGG B3GALT3g, BiGG HMR_0805, BiGG HMR_0806
MetaNetX MNXR96155
